Syndecan-4-mediated signaling events
Source: NCI Pathway Interaction Database, through Pathway Commons. Organism: Homo sapiens.
Pathway Commons derived these pairs by rule from the database's reactions. Any PMIDs belong to those reactions, and may not test the pair.

Relations between its molecules:
sphingosine 1-phosphate affects RAC1 [PMID 7627555, 9808620, 9854026, 9860979, 10640397, 10727406 and 50 more].
Each of F2, MMP9, PLG changes the state of SDC4 [PMID 16087677, 16357320].
FN1 changes the state of PTK2 [PMID 11476890, 12087088, 16124896, 16919435, 17395008, 17888894 and 5 more]; RAC1 [PMID 1374684, 1381348, 2466336, 2833705, 7543144, 7624799 and 133 more]; SDC4 [PMID 8589452].
Each of ITGA5, ITGB1, SDC4 changes the state of RAC1 [PMID 9854026, 10640397, 10734086, 11150298, 12588974, 12810709 and 5 more].
PRKCA changes the state of RAC1 [PMID 9854026, 10640397, 10734086, 11150298, 12588974, 12810709 and 5 more]; SDC4 [PMID 8589452].
RHOA changes the state of PTK2 [PMID 9182576, 10208419, 12087088, 15657578, 16153436, 16470222 and 1 more]; RAC1 [PMID 9854026, 10640397, 10734086, 11150298, 12588974, 12810709 and 5 more].
Each of FN1, SDC4 controls phosphorylation of PTK2 [PMID 12087088].
PRKCD controls phosphorylation of SDC4 [PMID 16141413].
RHOA controls phosphorylation of PTK2 [PMID 9182576, 10208419, 12087088, 15657578, 16153436, 16760434].
Each of FN1, RHOA, SDC4 controls transport of PTK2 [PMID 12087088].
Found in complexes with one another: FGF2, FGF6, SDC4 [PMID 15689573].
Found in complexes with one another: CXCL12, CXCR4, SDC4.
Found in complexes with one another: FGF2, FGFR1, SDC4 [PMID 15689573].
Found in complexes with one another: ACTN1, SDC4.
Found in complexes with one another: ADAM12, SDC4.
Found in complexes with one another: CCL5, SDC4.
Found in complexes with one another: DNM2, SDC4.
Found in complexes with one another: FZD7, SDC4.
Found in complexes with one another: GIPC1, SDC4.
Found in complexes with one another: LAMA1, SDC4.
Found in complexes with one another: LAMA3, SDC4.
Found in complexes with one another: MDK, SDC4.
Found in complexes with one another: NUDT16L1, SDC4.
Found in complexes with one another: PRKCA, SDC4.
Found in complexes with one another: SDC4, SDCBP.
Found in complexes with one another: SDC4, TFPI.
Found in complexes with one another: SDC4, THBS1.
Found in complexes with one another: SDC4, TNC.
Found in complexes with one another: SDC4, TNFRSF13B.
Found in complexes with one another: ITGA5, ITGB1 [PMID 3546305, 9914169, 10684262, 12297042, 12682293, 12902636 and 3 more].

Genes (32): ACTN1, ADAM12, CCL5, CXCL12, CXCR4, DNM2, F2, FGF2, FGF6, FGFR1, FN1, FZD7, GIPC1, ITGA5, ITGB1, LAMA1, LAMA3, MDK, MMP9, NUDT16L1, PLG, PRKCA, PRKCD, PTK2, RAC1, RHOA, SDC4, SDCBP, TFPI, THBS1, TNC, TNFRSF13B
Small molecules (1): sphingosine 1-phosphate